Pathway figure: Regulation of YAP/TAZ in epidermal cells
Paper: The Roles of YAP/TAZ and the Hippo Pathway in Healthy and Diseased Skin. Emanuel Rognoni, et al. Cells. 2019 May;8(5):411. PMC6562585, F4
Candidate Homo sapiens genes, from OCR of the figure and alias matching: MOB1A, MOB1B, LATS1, LATS2, WBP2, SRC, ITGB1

Caption: Regulation of YAP/TAZ in epidermal cells. Hippo signalling via MOB1A/MOB1B and LATS1/LATS2 inhibits YAP/TAZ via serine phosphorylation (yellow) to promote cytoplasmic retention. The kinases activating MOB1A/MOB1B and LATS1/LATS2 are not known. Integrin (ITG)–SRC signalling promotes YAP/TAZ nuclear localisation and TEAD binding. SRC can directly phosphorylate YAP/TAZ on tyrosine residues (orange) but may also act indirectly to activate Hippo signalling. A contractile F-actin-myosin cytoskeleton helps stabilise ITGβ1 adhesions and thus may contribute to SRC activation, while ITGβ4 adhesions are part of hemidesmosomal complexes that are stabilised by keratin intermediate filaments (not shown). At adherens junctions, α-catenin controls YAP/TAZ activity and phosphorylation by modulating its interaction with 14-3-3 and the PP2A phosphatase. In proliferating cells of the sebaceous gland, activation of caspase-3 cleaves α-catenin, thus facilitating the activation and nuclear translocation of YAP/TAZ. α-catenin can also inhibit ITGβ4-mediated direct activation of SRC. Putative nuclear interactions of YAP/TAZ with other transcription factors are also indicated.
